Relations of Homo sapiens ZBTB40 in Comparative Toxicogenomics Database, through Pathway Commons
Pathway Commons computed the links between genes from records about chemicals. Many just mean that two genes share a chemical or a treatment in the cited papers.

ZBTB40 has its state changed by CXCL8 [PMID 25435355, 28238931]; HSPA1A [PMID 25435355, 31730894].
ZBTB40 is affected by CGP 52608 [PMID 28238834]; FR900359 [PMID 37730182]; N(alpha)-methyl-L-tryptophan [PMID 31054353]; T-2 toxin [PMID 34581912]; acrolein [PMID 32699268]; acrylamide [PMID 32763439]; all-trans-retinoic acid [PMID 33167477]; alpha-pinene [PMID 32699268]; aristolochic acid A [PMID 33212167]; atrazine [PMID 22378314]; benzo[a]pyrene [PMID 25435355, 27901495]; bisphenol A [PMID 31601247]; caffeine [PMID 35688186]; copper(II) sulfate [PMID 19549813]; dicrotophos [PMID 28302478]; doxorubicin [PMID 29803840]; folic acid [PMID 21867686]; hydrogen peroxide [PMID 21179406]; lead(0) [PMID 28903495]; methyl methanesulfonate [PMID 23649840]; ozone [PMID 32699268]; silicon dioxide [PMID 25351596]; sodium arsenite [PMID 25879800, 29361514]; tris(2-butoxyethyl) phosphate [PMID 29024780]; volatile organic compound [PMID 32699268].
ZBTB40 is affected by vorinostat [PMID 27188386].
ZBTB40 is in a complex with RORA.